Caption: Activation of the unfolded protein response (UPR). The accumulation of misfolded proteins in the ER leads to the dissociation of BiP from the three ER-stress sensor PERK, IRE-1 and ATF6 and activates the coordinated unfolded protein response. ATF6 is translocated to the Golgi where it undergoes sequential cleavage and migrates to the nucleus. IRE-1 and PERK are activated by oligomerization and trans-phosphorylation. The IRE-1 endoribonuclease activity splices out an intron on XBP1 mRNA to generate XBP1s. IRE-1 also triggers the JNK pathway. PERK phosphorylates eIF2α (not shown) and enhance the translation of ATF4 which upregulates CHOP. The integrated signaling of this three sensor regulates mRNAs decay, attenuates translation, increases chaperon sintesis, upregulates the antioxidante response, and promotes ERAD and reticulophagy. Sustained hyperactivation leads to apoptosis.
Paper: Mitochondrial Dysfunction and Endoplasmic Reticulum Stress in Age Related Macular Degeneration, Role in Pathophysiology, and Possible New Therapeutic Strategies. Valentina Bilbao-Malavé, et al. Antioxidants (Basel). 2021 Aug;10(8):1170. PMC8388889, F5
Pathway figure: Mitochondrial Dysfunction and Endoplasmic Reticulum Stress in Age Related Macular Degeneration, Role in Pathophysiology, and Possible New Therapeutic Strategies
